Text mining of the figure suggests these Homo sapiens genes: RB1, BAX, SIRT1

Caption: Mitochondria-mediated signaling pathway of ginsenoside in relieving MC apoptosis. Cyt-C, cytochrome C; PARP, poly(ADP-ribose) polymerase; Nrf2, nuclear factor E2–related factor 2; SIRT1, sirtuin 1; Drp1, dynamin-related protein 1; HO-1, heme oxygenase-1.
Paper: Inhibition of Myocardial Cell Apoptosis Is Important Mechanism for Ginsenoside in the Limitation of Myocardial Ischemia/Reperfusion Injury. Zhihan Chen, et al. Front Pharmacol. 2022;13:806216. PMC8921549, F4
Pathway figure: Inhibition of Myocardial Cell Apoptosis Is Important Mechanism for Ginsenoside in the Limitation of Myocardial Ischemia/Reperfusion Injury
